Organism: Homo sapiens
Category: Metabolite Pathway / Drug Action

Summary:
Nelarabine is an antineoplastic agent from the nucleoside analog drug class. This drug is indicated in the treatment of T-cell lymphoblastic leukemia, particularly T-cell acute lymphoblastic leukemia (T-ALL) and T-cell lymphoblastic lymphoma (T-LBL), in both adult and pediatric patients whose disease has not responded to or has relapsed following at least two chemotherapy regimens. At the structure level of this molecule, it is a prodrug of the cytotoxic deoxyguanosine analog 9-ß-D-arabinofuranosylguanine (ara-G). Before entering the cells, it is metabolized by adenosine deaminase (ADA) to ara-G. The molecule then enters the cell to be phosphorylated three times, resulting in the formation of ara-G triphosphate (ara-GTP). Ara-GTP is the molecule with the cytotoxic activity. Since T lymphoblasts have a higher expression of deoxycytidine kinase, ara-G accumulates in higher quantities in T cells over B cells, thus showing higher toxicity to T lymphoblasts. Since ara-GTP accumulates in leukemic blasts, it will incorporate the DNA to exert its S phase-specific cytotoxic effects. This activity leads to the apoptosis of the cell. As a nucleoside analog, ara-GTP competes with endogenous deoxyGTP (dGTP) for incorporation into DNA. The mechanism of action that leads to apoptosis is not well understood. It is thought that the inclusion of ara-GTP into the DNA strand can impair proper DNA repair processes, leading to inhibition of DNA elongation, apoptosis, and cellular destruction. It is anticipated that overdosage of this drug result in severe neurotoxicity, myelosuppression, and potential death. Nelarabine is administered as an intravenous injection.

Proteins:
Ribonucleoside-diphosphate reductase subunit M2 (RRM2, P31350); Ribonucleoside-diphosphate reductase subunit M2 B (RRM2B, Q7LG56); Equilibrative nucleoside transporter 1 (SLC29A1, Q99808); Sodium/nucleoside cotransporter 2 (SLC28A2, O43868); Equilibrative nucleoside transporter 2 (SLC29A2, Q14542); Adenosine deaminase (ADA, P00813); Deoxyguanosine kinase, mitochondrial (DGUOK, Q16854); DNA ligase 1 (LIG1, P18858); DNA primase small subunit (PRIM1, P49642)

Compounds and other labels in the diagram:
Adenosine diphosphate; Adenosine triphosphate; an oxidized thioredoxin; Apoptosis; Clofarabine; Inhibition; Nelarabine; reduced thioredoxin; Sodium; Water; Zinc (II) ion

References:
PMID 29126136, PMID 18035189, PMID 19825456, PMID 18318562, PMID 16922610, PMID 18473971, PMID 28771663, PMID 1627826, PMID 11978970, PMID 14702039, PMID 19664747, PMID 17486094, PMID 18504129

Pathway: Nelarabine Action Pathway (SMP0126649, PW128252)